# 26S proteasome regulatory subunit T5
KEGG ortholog K03065
Symbol: PSMC3, RPT5

## Pathways
Proteasome (map03050)
Alzheimer disease (map05010)
Parkinson disease (map05012)
Amyotrophic lateral sclerosis (map05014)
Huntington disease (map05016)
Spinocerebellar ataxia (map05017)
Prion disease (map05020)
Pathways of neurodegeneration - multiple diseases (map05022)
Epstein-Barr virus infection (map05169)

## Diseases
Deafness, cataract, impaired intellectual development, and polyneuropathy (H02634)
Neurodevelopmental disorder with defects of ubiquitin-proteasome system (H02715)

## Functional classification
KEGG Orthology (KO) > Brite Hierarchies > Protein families: genetic information processing > Proteasome
Proteasome > Eukaryotic proteasome > Regulatory particles > PA700 (19S proteasome) > ATPase subunits

## Genes in model organisms
Homo sapiens (human): PSMC3
Mus musculus (house mouse): Psmc3
Drosophila melanogaster (fruit fly): Rpt5
Caenorhabditis elegans (nematode): rpt-5
Saccharomyces cerevisiae (budding yeast): RPT5
Arabidopsis thaliana (thale cress): RPT5B, RPT5A
Rattus norvegicus (rat): Psmc3
Danio rerio (zebrafish): psmc3
Schizosaccharomyces pombe (fission yeast): rpt5
Oryza sativa japonica (Japanese rice): OsRPT5a, 4335380, 4340276

## Cross-references
COG: COG1222

## References
Gillette TG et al. Differential roles of the COOH termini of AAA subunits of PA700 (19 S regulator) in asymmetric assembly and activation of the 26 S proteasome. J Biol Chem 283:31813-22 (2008) doi:10.1074/jbc.M805935200
Gallois JL et al. The Arabidopsis proteasome RPT5 subunits are essential for gametophyte development and show accession-dependent redundancy. Plant Cell 21:442-59 (2009) doi:10.1105/tpc.108.062372
Nelbock P et al. A cDNA for a protein that interacts with the human immunodeficiency virus Tat transactivator. Science 248:1650-3 (1990) PMID:2194290
